Isoproterenol
organism not stated, Comparative Toxicogenomics Database, MeSH D007545

Isoproterenol results in increased secretion of protein:
- AGT, EDN1 (PMID 10993771)

Isoproterenol results in increased activity of protein:
- REN (PMID 7804848)

Interactions in context:
- Isoproterenol binds to and results in increased activity of ADRB1 protein (PMID 10898105, 15710352, 212150)
- Isoproterenol binds to and results in increased activity of ADRB2 protein (PMID 15710352, 17718540)
- [Isoproterenol binds to and results in increased activity of ADRB2 protein] which results in increased abundance of Cyclic AMP (PMID 17718540)
- Isoproterenol inhibits the reaction [AVP protein results in decreased uptake of Barium] (PMID 16913857)
- [IFNG protein co-treated with TNF protein] inhibits the reaction [Isoproterenol results in increased abundance of Cyclic AMP] (PMID 9806674)
- Ketamine inhibits the reaction [[IFNG protein co-treated with TNF protein] inhibits the reaction [Isoproterenol results in increased abundance of Cyclic AMP]] (PMID 9806674)

Effects on cell and tissue processes:
- EDN1 protein inhibits the reaction [Isoproterenol results in increased apoptotic process], in Myocytes, Cardiac, Cells, Cultured (PMID 11028503)
- [FR 139317 binds to and results in decreased activity of EDNRA protein] inhibits the reaction [EDN1 protein inhibits the reaction [Isoproterenol results in increased apoptotic process]], in Myocytes, Cardiac, Cells, Cultured (PMID 11028503)
- Isoproterenol results in increased apoptotic process, in Myocytes, Cardiac (PMID 12357106)
- Isoproterenol results in decreased histamine secretion mediated by immunoglobulin (PMID 1711281)
- Ketotifen promotes the reaction [Isoproterenol results in decreased histamine secretion mediated by immunoglobulin] (PMID 1711281)
- ADM protein promotes the reaction [Isoproterenol results in increased lipid catabolic process], in Adipocytes, Cells, Cultured (PMID 18685068)
- Isoproterenol results in decreased regulation of blood pressure, in Cardiovascular System (PMID 2085800)
- Atenolol inhibits the reaction [Isoproterenol results in increased regulation of heart rate], in Cardiovascular System (PMID 7804848)
- CCK protein affects the reaction [Isoproterenol results in increased regulation of heart rate], in Heart (PMID 11602221)
- Isoproterenol results in increased regulation of heart rate, in Heart (PMID 2085800)
- Isoproterenol results in increased regulation of heart rate, in Cardiovascular System (PMID 7804848)
- Isoproterenol results in increased regulation of heart rate (PMID 11916356)
- Isoproterenol results in increased vasodilation, in Gastric Mucosa, Blood Vessels (PMID 2085800)
